Equation: 7,8-dihydroxykynurenate + O2 = 5-(3-carboxy-3-oxoprop-1-en-1-yl)-4,6-dihydroxypyridine-2-carboxylate + H(+)
Left side:
- 7,8-dihydroxykynurenate: CHEBI:58171; formula C10H6NO5, charge -1; SMILES O=C([O-])c1cc(O)c2ccc(O)c(O)c2n1
- O2 [dioxygen]: CHEBI:15379; formula O2, charge 0; SMILES O=O
Right side:
- 5-(3-carboxy-3-oxoprop-1-en-1-yl)-4,6-dihydroxypyridine-2-carboxylate [5-(3-carboxylato-3-oxoprop-1-en-1-yl)-4,6-dihydroxypyridine-2-carboxylate]: CHEBI:57859; formula C10H5NO7, charge -2; SMILES O=C([O-])C(=O)C=Cc1c(O)cc(C(=O)[O-])nc1O
- H(+) [hydron]: CHEBI:15378; formula H, charge 1; SMILES [H+]
Reaction SMILES (left to right): O=C([O-])C1=NC2=C(C=CC(O)=C2O)C(O)=C1.O=O>>[H]C(=CC(=O)C(=O)[O-])C1=C(O)N=C(C(=O)[O-])C=C1O.[H+]
Status: approved, chemically balanced.

Enzyme classification: EC 1.13.11.10, 7,8-dihydroxykynurenate 8,8a-dioxygenase
Gene Ontology function: GO:0047069 7,8-dihydroxykynurenate 8,8a-dioxygenase activity
Cross-references: MetaCyc 1.13.11.10-RXN; KEGG R03253
Comment: Published in: Kuno, S., Tashiro, M., Taniuchi, H., Horibata, K., Hayaishi, O., Seno, S., Tokuyama, T. and Sakan, T. Enzymatic degradation of kynurenic acid. Fed. Proc. 20 (1961) 3.
Rhea entry RHEA:23400.
